Other reactions (part 10 of 10)

ModelSEED model template for Gram-negative bacteria, version 7. Each reaction is followed by the functional roles that bring it into a model.

NADPH + O2 + H+ + Flavaprenin => H2O + NADP + Leachianone G (rxn14186; conditional)
2 NADPH + 2 O2 + L-Phenylalanine + 2 H+ => 3 H2O + 2 NADP + CO2 + (Z)-Phenylacetaldehyde oxime (rxn14209; conditional)
ATP + 2-Keto-D-gluconic acid => ADP + 6-Phospho-2-dehydro-D-gluconate (rxn14220; gapfilling)
NADP + Hexadecanal <=> NADPH + H+ + Hexadecenal (rxn14226; gapfilling)
Glycerol-3-phosphate + Chinone <=> Glycerone-phosphate + Quinol (rxn14229; conditional)
Acetyl-CoA + D-Alanine => CoA + 2-Amino-4-oxopentanoate (rxn14242; conditional)
H2O + Dehydroalanine <=> NH3 + Pyruvate (rxn14245; conditional)
Homocysteine <=> H+ + H2S + 2-Aminobut-2-enoate (rxn14246; conditional)
2 H2O + Farnesyldiphosphate => PPi + H+ + Acetone + Geosmin (rxn14255; conditional)
NADPH + O2 + H+ + L-Cysteine + (Z)-Phenylacetaldehyde oxime => 2 H2O + NADP + S-(Phenylacetothiohydroximoyl)-L-cysteine (rxn14259; gapfilling)
Tropine + Acyl-CoA => CoA + H+ + Tropine ester (rxn14268; conditional)
NADPH + H+ + dTDP-3,4-dioxo-2,6-dideoxy-D-glucose <=> NADP + dTDP-4-oxo-2,6-dideoxy-D-glucose (rxn14275; gapfilling)
NADP + 2-Keto-D-gluconic acid <=> NADPH + H+ + 2,5-diketo-D-gluconate (rxn14298; gapfilling)
NADH + H+ + 3-Sulfopyruvate <=> NAD + 3-Sulfolactate (rxn14302; conditional)
dTDP-4-oxo-2,6-dideoxy-D-glucose <=> dTDP-4-oxo-2,6-dideoxy-L-glucose (rxn14314; gapfilling)
O2 + 2-Oxoglutarate + 5-Hydroxymethyluracil => H2O + CO2 + Succinate + 5-Formyluracil (rxn14323; conditional)
NADPH + O2 + H+ + L-Cysteine + (Z)-4-Hydroxyphenylacetaldehyde-oxime => 2 H2O + NADP + S-(Hydroxyphenylacetothiohydroximoyl)-L-cysteine (rxn14331; gapfilling)
Isopentenyldiphosphate + ditrans,dicis-Pentaprenyl diphosphate => PPi + H+ + ditrans,tricis-Hexaprenyl diphosphate (rxn14333; conditional)
  requires: Undecaprenyl diphosphate synthase (EC 2.5.1.31)
Isopentenyldiphosphate + ditrans,tricis-Hexaprenyl diphosphate => PPi + H+ + ditrans,tetracis-Heptaprenyl diphosphate (rxn14334; conditional)
  requires: Undecaprenyl diphosphate synthase (EC 2.5.1.31)
UDP-glucose + Thiohydroximate <=> UDP + Desulfoglucosinolate (rxn14355; conditional)
L-Methionine <=> MTTL + 2-Aminobut-2-enoate (rxn14359; conditional)
2 H+ [cytosol] + Nitrite [extracellular] + Cytochrome c2+ [cytosol] => H2O [cytosol] + NO [extracellular] + Cytochrome c3+ [cytosol] (rxn14428; conditional)
  requires: Cytochrome cd1 nitrite reductase (EC:1.7.2.1) OR Copper-containing nitrite reductase (EC 1.7.2.1) OR Nitrite reductase (EC 1.7.2.1)
Methanophenazine [cytosol] + H2 [cytosol] + 2 H+ [cytosol] <=> Dihydromethanophenazine [cytosol] + 2 H+ [extracellular] (rxn15961; conditional)
  requires: Methanophenazine hydrogenase large subunit (EC 1.12.98.3) AND Methanophenazine hydrogenase cytochrome b subunit (EC 1.12.98.3) AND Methanophenazine hydrogenase small subunit precursor (EC 1.12.98.3)
(3Z)-Phycoerythrobilin + 2 Oxidizedferredoxin <=> 4 H+ + Biliverdin + 2 Reducedferredoxin (rxn16333; conditional)
  requires: phycoerythrobilin synthase (EC 1.3.7.6)
Sulfite + phosphoserine => Phosphate + L-Cysteate (rxn16371; conditional)
  requires: Cysteate synthase
H2O + H+ + 5-Methylthioadenosine <=> NH3 + 5'-S-Methyl-5'-thioinosine (rxn16503; conditional)
  requires: Methylthioadenosine deaminase (EC 3.5.4.31) OR S-adenosylhomocysteine deaminase (EC 3.5.4.28)
HYXN + methylthioribose-1-phosphate => Phosphate + 5'-S-Methyl-5'-thioinosine (rxn16511; conditional)
  requires: S-methyl-5'-thioinosine phosphorylase (EC 2.4.2.44) AND 5'-methylthioinosine phosphorylase
FADH2 + 4,4'-Diapophytofluene => FAD + Dehydrosqualene + H+ (rxn16565; conditional)
  requires: Dehydrosqualene desaturase (EC 1.3.8.2)
ATP + Molybdopterin <=> PPi + Adenylated molybdopterin (rxn16574; conditional)
  requires: molybdopterin adenylyltransferase (EC 2.7.7.75)
Molybdate + Adenylated molybdopterin => H+ + H2O + AMP + Molybdoenzyme molybdenum cofactor (rxn16583; conditional)
  requires: Molybdopterin molybdenumtransferase (EC 2.10.1.1)
FADH2 + 4,4'-Diapo-zeta-carotene => FAD + 4,4'-Diapophytofluene + H+ (rxn16592; conditional)
  requires: Dehydrosqualene desaturase (EC 1.3.8.2)
FADH2 + 4,4'-Diaponeurosporene => FAD + 4,4'-Diapo-zeta-carotene + H+ (rxn16593; conditional)
  requires: Dehydrosqualene desaturase (EC 1.3.8.2)
NADP + Reduced coenzyme F420 <=> NADPH + H+ + Coenzyme F420 (rxn16596; conditional)
  requires: NADP oxidoreductase, coenzyme F420-dependent
Lipid IV(A) + Undecaprenyl phosphate alpha-L-Ara4N <=> di-trans,poly-cis-Undecaprenyl phosphate + Lipid IIA (rxn16615; conditional)
  requires: Undecaprenyl phosphate-alpha-4-amino-4-deoxy-L-arabinose arabinosyl transferase (EC 2.4.2.43)
NH3 + Toxopyrimidine => H2O + 4-Amino-5-aminomethyl-2-methylpyrimidine (rxn16839; conditional)
  requires: Thiaminase II (EC 3.5.99.2) involved in salvage of thiamin pyrimidine moiety OR Thiaminase II (EC 3.5.99.2) involved in salvage of thiamin pyrimidine moiety, TenA subgroup with Cys in active site OR Thiaminase II (EC 3.5.99.2) involved in salvage of thiamin pyrimidine moiety, TenA subgroup with conserved Glu in active site
H2O + Glyceraldehyde3-phosphate + 2 Oxidizedferredoxin => 3 H+ + 3-Phosphoglycerate + 2 Reducedferredoxin (rxn17211; conditional)
  requires: Glyceraldehyde-3-phosphate: ferredoxin oxidoreductase (EC 1.2.7.6)
H+ + 3-phosphoadenylylsulfate + Red-Thioredoxin => Adenosine 3-5-bisphosphate + Sulfite + Ox-Thioredoxin (rxn17275; conditional)
  requires: Phosphoadenylyl-sulfate reductase [thioredoxin] (EC 1.8.4.8)
H+ + H4MPT + Formyl-methanofurans => 5-Formyl-H4MPT + Methanofurans (rxn17445; conditional)
  requires: Formylmethanofuran--tetrahydromethanopterin N-formyltransferase (EC 2.3.1.101)
Geranylgeranyl diphosphate + DL-Glyceryl 1-phosphate => PPi + 2 H+ + sn-3-O-(geranylgeranyl)glyceryl 1-phosphate (rxn17641; conditional)
  requires: (S)-3-O-geranylgeranylglyceryl phosphate synthase
2 S-Adenosyl-L-methionine + L-Cysteine + Dethiobiotin => L-Alanine + 2 L-Methionine + BIOT + 2 5'-Deoxyadenosine (rxn17731; conditional)
  requires: Biotin synthase-related protein, radical SAM superfamily AND Biotin synthase (EC 2.8.1.6)
ATP + L-Aspartate + Cyanophycin <=> ADP + Phosphate + Cyanophycin-aspartate (rxn19006; conditional)
  requires: Cyanophycin synthase (EC 6.3.2.29)(EC 6.3.2.30)
Acetyl-CoA + Corrinoid-Fe-S-proteins <=> CoA + CO + Methylated-corrinoid-Fe-S-Proteins (rxn19033; conditional)
  requires: CO dehydrogenase/acetyl-CoA synthase subunit beta, acetyl-CoA synthase (EC 2.3.1.169) AND CO dehydrogenase/acetyl-CoA synthase, acetyl-CoA synthase subunit (EC 2.3.1.169)
NADP + H+ + Reduced-flavodoxins <=> NADPH + Oxidized-flavodoxins (rxn19704; conditional)
  requires: Flavodoxin reductases (ferredoxin-NADPH reductases) family 1 AND Flavodoxin--NADP(+) reductase (EC 1.19.1.1)
5-formyl-H4SPT + Methanofurans => H+ + tetrahydrosarcinapterin + Formyl-methanofurans (rxn19735; conditional)
  requires: Formylmethanofuran--tetrahydromethanopterin N-formyltransferase (EC 2.3.1.101)
5-Methyl-H4SPT + Oxidized-Factor-F420 <=> 5,10-Methylene-H4SPT + Reduced-Factor-F420 (rxn20187; conditional)
  requires: F420-dependent N(5),N(10)-methylenetetrahydromethanopterin reductase (EC 1.5.99.11)
H+ + 5,10-Methylene-H4SPT + Oxidized-Factor-F420 <=> methenyl-tetrahydrosarcinapterin + Reduced-Factor-F420 (rxn20214; conditional)
  requires: F420-dependent methylenetetrahydromethanopterin dehydrogenase (EC 1.5.99.9)
3 H+ + H2S + 7-oxoheptanoic acid <=> H2O + 7-mercaptoheptanoic acid (rxn20684; gapfilling)
H2O + 7,8-H2pterin-6-ylmethyl-l-(4-aminophenyl)-1-deoxy-D-ribitol 5'-phosphate => Phosphate + 7,8-H2pterin-6-ylmethyl-l-(4-aminophenyl)-1-deoxy-D-ribitol (rxn20802; gapfilling)
PRPP + 7,8-H2pterin-6-ylmethyl-l-(4-aminophenyl)-1-deoxy-D-ribitol => PPi + H+ + 7,8-H2pterin-6-ylmethyl-l-(4-aminophenyl)-1-deoxy-5-[1-alpha -D- ribofuranosyl 5-phosphate]-D-ribitol (rxn20803; gapfilling)
AMP + 7,8-H2pterin-6-ylmethyl-l-(4-aminophenyl)-1-deoxy-5-[1-alpha -D- ribofuranosyl triphosphate]-D-ribitol => ATP + 7,8-H2pterin-6-ylmethyl-l-(4-aminophenyl)-1-deoxy-5-[1-alpha -D- ribofuranosyl 5-phosphate]-D-ribitol (rxn20804; gapfilling)
H2O + GTP => PPi + Formate + 2 H+ + 7,8-dihydroneopterin 2',3'-cyclic phosphate (rxn20834; conditional)
  requires: GTP cyclohydrolase MptA (EC 3.5.4.39)
L-Lactaldehyde + Oxidized-Factor-F420 <=> 2-Oxopropanal + Reduced-Factor-F420 (rxn20835; gapfilling)
  requires: Similar to F420-dependent glucose-6-phosphate dehydrogenase, Mbar_A0420 family
PPi + Carboxyadenylated-MPT-synthases => ATP + MPT-Synthases (rxn21729; conditional)
  requires: Molybdopterin-synthase adenylyltransferase (EC 2.7.7.80)
NADPH + H+ + 3-Ketoglutaryl-ACP-methyl-ester <=> NADP + 3-Hydroxyglutaryl-ACP-methyl-ester (rxn21857; conditional)
  requires: 3-oxoacyl-[acyl-carrier protein] reductase (EC 1.1.1.100), FadG OR 3-oxoacyl-[ACP] reductase (EC 1.1.1.100) FadG2, NOT involved in fatty acid synthesis OR 3-oxoacyl reductase (EC 1.1.1.100) OR 3-oxoacyl-[acyl-carrier protein] reductase (EC 1.1.1.100) homolog OR 3-oxoacyl-[acyl-carrier protein] reductase paralog (EC 1.1.1.100)
3-Hydroxyglutaryl-ACP-methyl-ester => H2O + Enoylglutaryl-ACP-methyl-esters (rxn21858; conditional)
  requires: 3-hydroxyacyl-[acyl-carrier-protein] dehydratase, FabZ form (EC 4.2.1.59)
NADPH + H+ + Enoylglutaryl-ACP-methyl-esters <=> NADP + Glutaryl-ACP-methyl-esters (rxn21859; conditional)
  requires: Enoyl-[acyl-carrier-protein] reductase [NADH] (EC 1.3.1.9) AND Enoyl-[acyl-carrier-protein] reductase [NADH] (EC 1.3.1.9), FabV => refractory to triclosan
Malonyl-acyl-carrierprotein- + Glutaryl-ACP-methyl-esters => CO2 + ACP + 3-Ketopimeloyl-ACP-methyl-esters (rxn21860; conditional)
  requires: FIG138576: 3-oxoacyl-[ACP] synthase (EC 2.3.1.41) AND 3-oxoacyl-[ACP] synthase AND 3-oxoacyl-[ACP] synthase (EC 2.3.1.41) FabV like AND 3-oxoacyl-[acyl-carrier-protein] synthase, KASI (EC 2.3.1.41)
NADPH + H+ + 3-Ketopimeloyl-ACP-methyl-esters <=> NADP + 3-hydroxypimeloyl-ACP-methyl-esters (rxn21861; conditional)
  requires: 3-oxoacyl-[acyl-carrier protein] reductase (EC 1.1.1.100) OR 3-oxoacyl-[acyl-carrier protein] reductase (EC 1.1.1.100), FadG OR 3-oxoacyl-[ACP] reductase (EC 1.1.1.100) FadG2, NOT involved in fatty acid synthesis OR 3-oxoacyl reductase (EC 1.1.1.100) OR 3-oxoacyl-[acyl-carrier protein] reductase paralog (EC 1.1.1.100) OR 3-oxoacyl-[acyl-carrier protein] reductase paralog (EC 1.1.1.100) in cluster with unspecified monosaccharide transporter
3-hydroxypimeloyl-ACP-methyl-esters => H2O + Enoylpimeloyl-ACP-methyl-esters (rxn21862; conditional)
  requires: 3-hydroxyacyl-[acyl-carrier-protein] dehydratase, FabZ form (EC 4.2.1.59)
NADPH + H+ + Enoylpimeloyl-ACP-methyl-esters <=> NADP + Pimelyl-[acyl-carrier protein] methyl ester (rxn21863; conditional)
  requires: Enoyl-[acyl-carrier-protein] reductase [NADH] (EC 1.3.1.9) AND Enoyl-[acyl-carrier-protein] reductase [FMN, NADH] (EC 1.3.1.9), FabK => refractory to triclosan AND Enoyl-[acyl-carrier-protein] reductase [NADH] (EC 1.3.1.9), FabV => refractory to triclosan
H+ + APS + Red-Thioredoxin => AMP + Sulfite + Ox-Thioredoxin (rxn22316; conditional)
  requires: Adenylyl-sulfate reductase [thioredoxin] (EC 1.8.4.10)
H2O + 7,8-dihydroneopterin 2',3'-cyclic phosphate => H+ + Dihydroneopterin phosphate (rxn22815; conditional)
  requires: MptB, dihydroneopterin 2',3'-cyclic phosphate phosphodiesterase
H+ + 4-Amino-2-methyl-5-diphosphomethylpyrimidine + 2-[(2R,5Z)-2-Carboxy-4-methylthiazol-5(2H)-ylidene]ethyl phosphate => CO2 + PPi + Thiamine phosphate (rxn23043; conditional)
  requires: Thiamin-phosphate pyrophosphorylase (EC 2.5.1.3)
5-Methyl-H4SPT + Corrinoid-Fe-S-proteins => tetrahydrosarcinapterin + Methylated-corrinoid-Fe-S-Proteins (rxn23239; conditional)
  requires: CO dehydrogenase/acetyl-CoA synthase subunit delta, corrinoid iron-sulfur subcomplex small subunit OR 5-tetrahydromethanopterin:corrinoid iron-sulfur protein methyltransferase OR 5-methyltetrahydrosarcinapterin:corrinoid/iron-sulfur protein Co-methyltransferase (EC 2.1.1.245)
Octanoyl-ACP + Gcv-H <=> H+ + ACP + Octanoylated-Gcv-H (rxn23336; conditional)
  requires: Octanoate-[acyl-carrier-protein]-protein-N-octanoyltransferase (EC 2.3.1.181)
NH3 + Glyoxalate => H2O + Iminoglycine + H+ (rxn23589; spontaneous)
H2O + NAD + Glyceraldehyde3-phosphate <=> NADH + 2 H+ + 3-Phosphoglycerate (rxn23850; conditional)
  requires: Aldehyde dehydrogenase (EC 1.2.1.3)
Glyceraldehyde3-phosphate => Phosphate + enolaldehyde (rxn24594; gapfilling)
H+ + Methanol + MTAC => H2O + METHYL-MTAC (rxn24606; conditional)
  requires: Methanol:corrinoid methyltransferase (EC 2.1.1.90) AND Methanol methyltransferase corrinoid protein
CoM + METHYL-MTAC <=> H+ + Methyl CoM + MTAC (rxn24607; conditional)
  requires: [Methyl-Co(III) methanol-specific corrinoid protein]:coenzyme M methyltransferase (EC 2.1.1.246) AND Methanol methyltransferase corrinoid protein
H+ + Methanamine + MtmC-Proteins => NH3 + Methylated-MtmC-Proteins (rxn24608; conditional)
  requires: methylamine---corrinoid protein Co-methyltransferase (EC 2.1.1.248) AND Monomethylamine methyltransferase corrinoid protein
CoM + Methylated-MtmC-Proteins <=> H+ + Methyl CoM + MtmC-Proteins (rxn24609; conditional)
  requires: [methyl-Co(III) methylamine-specific corrinoid protein]:coenzyme M methyltransferase (EC 2.1.1.247) AND Monomethylamine methyltransferase corrinoid protein
H+ + (CH3)2NH + MtbC-Proteins <=> Methanamine + Methylated-MtbC-Proteins (rxn24610; conditional)
  requires: Dimethylamine methyltransferase corrinoid protein AND dimethylamine---corrinoid protein Co-methyltransferase (EC 2.1.1.249)
CoM + Methylated-MtbC-Proteins <=> H+ + Methyl CoM + MtbC-Proteins (rxn24611; conditional)
  requires: Dimethylamine methyltransferase corrinoid protein AND [methyl-Co(III) methylamine-specific corrinoid protein]:coenzyme M methyltransferase (EC 2.1.1.247)
H+ + (CH3)3N + MttC-Proteins <=> (CH3)2NH + Methylated-MttC-Proteins (rxn24612; conditional)
  requires: ([Trimethylamine--corrinoid protein] Co-methyltransferase (EC 2.1.1.250) AND Trimethylamine methyltransferase corrinoid protein AND trimethylamine methyltransferase MttB) OR Trimethylamine methyltransferase family protein
CoM + Methylated-MttC-Proteins <=> H+ + Methyl CoM + MttC-Proteins (rxn24613; conditional)
  requires: [methyl-Co(III) methylamine-specific corrinoid protein]:coenzyme M methyltransferase (EC 2.1.1.247) AND Trimethylamine methyltransferase corrinoid protein
Dihydromethanophenazine + Oxidized-Factor-F420 => Methanophenazine + Reduced-Factor-F420 (rxn24614; conditional)
  requires: Coenzyme F(420)H(2) dehydrogenase (methanophenazine) subunit FpoI AND Coenzyme F(420)H(2) dehydrogenase (methanophenazine) subunit FpoK AND Coenzyme F(420)H(2) dehydrogenase (methanophenazine) subunit FpoJ2 AND Coenzyme F(420)H(2) dehydrogenase (methanophenazine) subunit FpoO AND Coenzyme F(420)H(2) dehydrogenase (methanophenazine) subunit FpoA AND Coenzyme F(420)H(2) dehydrogenase (methanophenazine) subunit FpoB AND Coenzyme F(420)H(2) dehydrogenase (methanophenazine) subunit FpoC AND Coenzyme F(420)H(2) dehydrogenase (methanophenazine) subunit FpoM AND Coenzyme F(420)H(2) dehydrogenase (methanophenazine) subunit FpoN AND Coenzyme F(420)H(2) dehydrogenase (methanophenazine) subunit FpoF AND Coenzyme F(420)H(2) dehydrogenase (methanophenazine) subunit FpoH AND Coenzyme F(420)H(2) dehydrogenase (methanophenazine) subunit FpoL AND Coenzyme F(420)H(2) dehydrogenase (methanophenazine) subunit FpoD AND Coenzyme F(420)H(2) dehydrogenase (methanophenazine) subunit FpoJ
MTTL + MtsB-Proteins <=> H2S + Methylated-MtsB-Proteins (rxn24639; conditional)
  requires: methylated-thiol---coenzyme M methyltransferase (EC 2.1.1.251) AND Methylthiol:coenzyme M methyltransferase corrinoid protein
H2O2 + 2-Oxo-6-aminocaproate => H2O + CO2 + 5-Aminopentanoate (rxn24718; spontaneous)
Molybdopterin + 2 MPT-Synthases => H2O + Precursor Z + 2 Thiocarboxylated-MPT-synthases (rxn24830; conditional)
  requires: Molybdopterin synthase catalytic subunit MoaE (EC 2.8.1.12)
O2 + 4-Hydroxyphenylacetate + FADH2 => H2O + FAD + Homoprotocatechuate + H+ (rxn24966; conditional)
  requires: 4-hydroxyphenylacetate 3-monooxygenase (EC 1.14.14.9)
(2R,3S)-beta-methylmalyl-CoA <=> Glyoxalate + Propionyl-CoA (rxn25271; conditional)
  requires: Malyl-CoA lyase (EC 4.1.3.24) OR L-malyl-CoA/beta-methylmalyl-CoA lyase (EC 4.1.3.24) OR Beta-methylmalyl-CoA lyase (EC 4.1.3.-)
H2O + Iminoaspartate + H+ => NH3 + Oxaloacetate (rxn25829; conditional)
  requires: L-Aspartate dehydrogenase (EC 1.4.1.21)
ATP + Thi-S => PPi + Adenylated-ThiS-Proteins (rxn25839; conditional)
  requires: Sulfur carrier protein adenylyltransferase ThiF OR sulfur carrier protein ThiS adenylyltransferase (EC 2.7.7.73)
GTP + Molybdoenzyme molybdenum cofactor <=> PPi + MGD (rxn26021; conditional)
  requires: Molybdenum cofactor guanylyltransferase (EC 2.7.7.77)
CTP + Molybdoenzyme molybdenum cofactor <=> PPi + Mast cell degranulating peptide (rxn26361; conditional)
  requires: CTP:molybdopterin cytidylyltransferase OR Molybdenum cofactor cytidylyltransferase (EC 2.7.7.76)
1-deoxy-D-xylulose5-phosphate + Iminoglycine + Thiocarboxyadenylated-ThiS-Proteins => 2 H2O + 2-[(2R,5Z)-2-Carboxy-4-methylthiazol-5(2H)-ylidene]ethyl phosphate + Thi-S (rxn27289; conditional)
  requires: Thiazole biosynthesis protein ThiG OR Thiazole synthase (EC 2.8.1.10)
NADP + Red-Thioredoxin + H+ <=> NADPH + Ox-Thioredoxin (rxn27318; conditional)
  requires: Thioredoxin reductase (EC 1.8.1.9)
Ubiquinone-8 + 7,9,9'-tricis-Neurosporene => 7,9,7',9'-Tetra-cis-lycopene + Ubiquinol-8 (rxn37060; conditional)
  requires: Pro-zeta-carotene desaturase, prolycopene producing (EC 1.-.-.-) AND Squalene/phytoene desaturase HopC
O2 + Methane + Ubiquinol-8 => H2O + Methanol + Ubiquinone-8 (rxn37117; conditional)
  requires: methane monooxygenase (particulate) (EC 1.14.18.3)
Coenzyme F420 + p-Hydroquinone <=> Reduced coenzyme F420 + C15602 (rxn40330; conditional)
  requires: F420H2:quinone oxidoreductase
Reduced coenzyme F420 + 2 Oxidizedferredoxin <=> 2 H+ + Coenzyme F420 + 2 Reducedferredoxin (rxn40355; conditional)
  requires: Coenzyme F(420)H(2) dehydrogenase (methanophenazine) subunit FpoF
L-Lysine + 8-Amino-7-oxononanoate <=> 7-8-Diaminononanoate + Allysine (rxn40439; conditional)
  requires: Adenosylmethionine-8-amino-7-oxononanoate aminotransferase (EC 2.6.1.62)
H2O + CO + 2 Oxidizedferredoxin <=> CO2 + 3 H+ + 2 Reducedferredoxin (rxn40505; conditional)
  requires: (CO dehydrogenase/acetyl-CoA synthase subunit alpha, CO dehydrogenase subcomplex (EC 1.2.7.4) AND CO dehydrogenase (ferredoxin)/acetyl-CoA synthase, CO dehydrogenase subunit (EC 1.2.7.4) AND CO dehydrogenase/acetyl-CoA synthase subunit epsilon, CO dehydrogenase subcomplex (EC 1.2.7.4) AND CO dehydrogenase iron-sulfur protein CooF (EC 1.2.7.4) AND Carbon monoxide dehydrogenase CooS subunit (EC 1.2.7.4)) OR Iron-sulfur protein clustered with CO dehydrogenase/acetyl-CoA synthase OR Similar to carbon monoxide dehydrogenase CooS subunit
O2 + FMNH2 => H+ + D-Erythrose4-phosphate + Dimethylbenzimidazole + dialurate (rxn41287; conditional)
  requires: 5,6-dimethylbenzimidazole synthase, flavin destructase family AND Cobalamin biosynthesis protein BluB
S-Adenosyl-L-methionine + Malonyl-acyl-carrierprotein- <=> S-Adenosyl-homocysteine + Malonyl-acp-methyl-ester (rxn41452; conditional)
  requires: Malonyl-[acyl-carrier protein] O-methyltransferase (EC 2.1.1.197)
H+ + Molybdopterin + Molybdoenzyme molybdenum cofactor <=> H2O + bis(molybdenum cofactor) (rxn41683; conditional)
  requires: Molybdenum cofactor guanylyltransferase (EC 2.7.7.77)
gamma-glutamyltyramine + 5-(aminomethyl)-3-furanmethanol diphosphate => PPi + H+ + 4-[N-gamma-L-glutamyl-)-p-(beta-aminoethyl)phenoxy-methyl]-2-(aminomethyl)furan (rxn41725; conditional)
  requires: 4-[[4-(2-aminoethyl)phenoxy]-methyl]-2-furanmethanamine-glutamate synthase
Formate + H+ + Oxidized-Factor-F420 <=> CO2 + Reduced-Factor-F420 (rxn41775; conditional)
  requires: Coenzyme F420-reducing hydrogenase, beta subunit
H2O + Precursor Z + 2 Thiocarboxylated-MPT-synthases <=> 4 H+ + Molybdopterin + 2 Thi-S (rxn41896; conditional)
  requires: Molybdopterin synthase catalytic subunit MoaE (EC 2.8.1.12)
O2 + 2 H2 => 2 H2O (rxn41965; conditional)
  requires: Uptake [NiFe] hydrogenase, cytochrome b subunit HyaC AND Uptake [NiFe] hydrogenase, small subunit HyaA (EC 1.12.99.6) AND Uptake [NiFe] hydrogenase, large subunit HyaB (EC 1.12.99.6)
H2O + Cyanophycin <=> L-Asp(4-L-Arg) (rxn42177; conditional)
  requires: Cyanophycinase (EC 3.4.15.6)
S-Adenosyl-L-methionine + L-Tyrosine + 4--1-D-Ribitylamino-5-aminouracil => L-Methionine + 2 H+ + 5'-Deoxyadenosine + Iminoglycine + 5-amino-5-(4-hydroxybenzyl)-6-(D-ribitylimino)-5,6-dihydrouracil (rxn42355; conditional)
  requires: 7,8-didemethyl-8-hydroxy-5-deazariboflavin synthase subunit 2 AND 7,8-didemethyl-8-hydroxy-5-deazariboflavin synthase subunit 1
3 H2O + H2S + 3 Oxidized-Factor-F420 <=> Sulfite + 3 Reduced-Factor-F420 (rxn42669; conditional)
  requires: Sulfite reductase (coenzyme F420) (EC 1.8.98.3)
NADPH + O2 + Ornithine => H2O + NADP + N5-hydroxy-L-ornithine (rxn42682; conditional)
  requires: L-ornithine 5-monooxygenase (EC 1.13.12.-), PvdA of pyoverdin biosynthesis AND Siderophore biosynthesis protein, monooxygenase
NADPH + S-Adenosyl-L-methionine + L-Tyrosine => NADP + L-Methionine + p-Cresol + 5'-Deoxyadenosine + Iminoglycine + H+ (rxn42709; conditional)
  requires: 2-iminoacetate synthase (ThiH) (EC 4.1.99.19)
(S)-2-Hydroxyglutarate + 7,8-H2pterin-6-ylmethyl-l-(4-aminophenyl)-1-deoxy-5-[1-alpha -D- ribofuranosyl triphosphate]-D-ribitol => PPi + H+ + 7,8-Dihydromethanopterin (rxn42782; gapfilling)
2 L-Glutamate + 4-[N-gamma-L-glutamyl-)-p-(beta-aminoethyl)phenoxy-methyl]-2-(aminomethyl)furan <=> 2 H2O + methanofuran b (rxn42902; gapfilling)
CoM-S-S-CoB + 2 Reduced-Factor-F420 + 2 Oxidizedferredoxin => H+ + CoM + HTP + 2 Oxidized-Factor-F420 + 2 Reducedferredoxin (rxn43076; conditional)
  requires: Heterodisulfide reductase subunit C-like protein AND Heterodisulfide reductase subunit B like protein HTH_1878 AND Heterodisulfide reductase subunit B like protein HTH_1882 AND Heterodisulfide reductase subunit B-like protein AND Heterodisulfide reductase subunit A like protein HTH_1881 AND Heterodisulfide reductase subunit C like protein HTH_1879 AND Heterodisulfide reductase subunit C like protein HTH_1883 AND Heterodisulfide reductase subunit A-like protein
S-Adenosyl-L-methionine + 5-amino-5-(4-hydroxybenzyl)-6-(D-ribitylimino)-5,6-dihydrouracil => NH3 + L-Methionine + 5'-Deoxyadenosine + 7,8-didemethyl-8-hydroxy-5-deazariboflavin (rxn43368; conditional)
  requires: 7,8-didemethyl-8-hydroxy-5-deazariboflavin synthase subunit 2 AND 7,8-didemethyl-8-hydroxy-5-deazariboflavin synthase subunit 1
3-phosphoadenylylsulfate + TRHL => Adenosine 3-5-bisphosphate + H+ + 2-O-sulfo-alpha,alpha-trehalose (rxn43470; conditional)
  requires: Sulfotransferase
H2O + 1-Hydroxy-2-methyl-2-butenyl 4-diphosphate + Oxidized-flavodoxins <=> 2 H+ + 2-C-methyl-D-erythritol2-4-cyclodiphosphate + Reduced-flavodoxins (rxn43581; conditional)
  requires: (E)-4-hydroxy-3-methylbut-2-enyl-diphosphate synthase (flavodoxin) (EC 1.17.7.3)
C15812 + Adenylated-ThiS-Proteins + 2 Reducedferredoxin => AMP + Sulfur-Carrier-Proteins-ThiI + Thiocarboxyadenylated-ThiS-Proteins + 2 Oxidizedferredoxin (rxn43837; conditional)
  requires: ThiI domain protein AND Thiamine biosynthesis protein thiI-like AND tRNA 4-thiouridine synthase (EC 2.8.1.4)
2 Glyceraldehyde3-phosphate => 2 H2O + Phosphate + 2-furaldehyde phosphate (rxn43971; conditional)
  requires: 4-(hydroxymethyl)-2-furancarboxaldehyde-phosphate synthase
H2O + Sulfite + Menaquinone 8 => Sulfate + H+ + Menaquinol 8 (rxn44357; conditional)
  requires: Sulfite dehydrogenase (quinone), iron-sulfur subunit SoeB (EC 1.8.5.6) AND Sulfite dehydrogenase (quinone), membrane-anchor subunit SoeC (EC 1.8.5.6) AND Sulfite dehydrogenase (quinone), molybdopterin-containing subunit SoeA (EC 1.8.5.6)
2 GTP + bis(molybdenum cofactor) <=> 2 PPi + Mo(Dtpp-mGDP)2 (rxn44539; conditional)
  requires: Molybdenum cofactor guanylyltransferase (EC 2.7.7.77)
ATP + 2-amino-6-[1-hydroxyethyl]-7-methyl-7,8-dihydropterin <=> AMP + H+ + [1-(2-amino-7-methyl-4-oxo-7,8-dihydro-3H-pteridin-6-yl)]ethyl diphosphate (rxn45543; gapfilling)
L-Cysteine + Sulfur-Carrier-Proteins-ThiI => L-Alanine + C15812 (rxn45692; conditional)
  requires: Cysteine desulfurase (EC 2.8.1.7) AND Cysteine desulfurase (EC 2.8.1.7) => NifS AND Cysteine desulfurase (EC 2.8.1.7) => IscS AND Cysteine desulfurase (EC 2.8.1.7) => SufS AND Cysteine desulfurase (EC 2.8.1.7) => DndA
Donor-H2 + [1-(2-amino-7-methyl-4-oxo-7,8-dihydro-3H-pteridin-6-yl)]ethyl-4-(beta-D-ribofuranosyl)aminobenzene 5'-phosphate <=> Acceptor + 7,8-H2pterin-6-ylmethyl-l-(4-aminophenyl)-1-deoxy-D-ribitol 5'-phosphate (rxn45700; gapfilling)
Palmitoyl-CoA + 2-O-sulfo-alpha,alpha-trehalose <=> CoA + 2'-palmitoyl-2-O-sulfo-alpha,alpha-trehalose (rxn45951; conditional)
  requires: PKS-associated protein PapA, condensation domain-containing
H2O + Formyl-methanofurans + 2 Oxidizedferredoxin <=> CO2 + H+ + Methanofurans + 2 Reducedferredoxin (rxn46184; conditional)
  requires: Formylmethanofuran dehydrogenase subunit C (EC 1.2.99.5) AND Formylmethanofuran dehydrogenase (molybdenum) subunit C (EC 1.2.99.5) AND Formylmethanofuran dehydrogenase subunit A (EC 1.2.99.5) AND Formylmethanofuran dehydrogenase (tungsten) subunit C (EC 1.2.99.5) AND Formylmethanofuran dehydrogenase (tungsten) subunit D (EC 1.2.99.5) AND Formylmethanofuran dehydrogenase (molybdenum) subunit D (EC 1.2.99.5) AND Formylmethanofuran dehydrogenase subunit B (EC 1.2.99.5) AND Formylmethanofuran dehydrogenase subunit D (EC 1.2.99.5) AND Formylmethanofuran dehydrogenase (molybdenum) operon gene E AND Formylmethanofuran dehydrogenase (molybdenum) subunit B (EC 1.2.99.5) AND Formylmethanofuran dehydrogenase (tungsten) subunit B (EC 1.2.99.5)
ATP + Palmitate => PPi + (hexadecanoyl)adenylate (rxn46203; conditional)
  requires: Long-chain fatty-acid-AMP ligase, Mycobacterial subgroup FadD23
ATP + L-Arginine + cyanophycin primer-L-aspartate <=> ADP + Phosphate + Cyanophycin (rxn46344; conditional)
  requires: Cyanophycin synthase (EC 6.3.2.29)(EC 6.3.2.30)
ATP + L-Aspartate + [L-4-(L-arginin-2-N-yl)aspartate]3 => ADP + Phosphate + H+ + cyanophycin primer-L-aspartate (rxn46365; conditional)
  requires: Cyanophycin synthase (EC 6.3.2.29)(EC 6.3.2.30)
CoA + 3-hydroxy-2,4-pentadione-5-phosphate => Acetyl-CoA + Glycerone-phosphate (rxn46396; conditional)
  requires: 3-hydroxy-5-phosphonooxypentane-2,4-dione thiolase (EC 2.3.1.245)
FMNH2 + DMAP <=> Phosphate + 3,3,4,5-tetramethyl-7-[(2S,3S,4R)-2,3,4-trihydroxy-5-(phosphonatooxy)pentyl]-2,3-dihydro-1H,7H-naphtho[1,8-fg]pteridine-9,11(8H,10H)-dione (rxn46694; conditional)
  requires: Flavin prenyltransferase UbiX
4-(beta-D-ribofuranosyl)aminobenzene-5'-phosphate + [1-(2-amino-7-methyl-4-oxo-7,8-dihydro-3H-pteridin-6-yl)]ethyl diphosphate => PPi + [1-(2-amino-7-methyl-4-oxo-7,8-dihydro-3H-pteridin-6-yl)]ethyl-4-(beta-D-ribofuranosyl)aminobenzene 5'-phosphate + H+ (rxn46822; conditional)
  requires: 7,8 dihydropteroate synthase (methanopterin)
L-Alanine + 2-furaldehyde phosphate <=> Pyruvate + 2-methylamine-furan phosphate (rxn47122; conditional)
  requires: (5-formylfuran-3-yl)methyl phosphate transaminase
ATP + L-Glutamate + Tyramine => ADP + Phosphate + H+ + gamma-glutamyltyramine (rxn47516; conditional)
  requires: Tyramine--L-glutamate ligase (EC 6.3.4.24)
Malonyl-acyl-carrierprotein- + Malonyl-acp-methyl-ester <=> CO2 + ACP + 3-Ketoglutaryl-ACP-methyl-ester (rxn47768; conditional)
  requires: 3-oxoacyl-[acyl-carrier-protein] synthase, KASI (EC 2.3.1.41) OR FIG138576: 3-oxoacyl-[ACP] synthase (EC 2.3.1.41) OR 3-oxoacyl-[acyl-carrier-protein] synthase II (EC 2.3.1.41) OR 3-oxoacyl-[acyl-carrier-protein] synthase, KASII (EC 2.3.1.179) OR 3-oxoacyl-(acyl carrier protein) synthase (EC 2.3.1.41) OR 3-oxoacyl-[ACP] synthase (EC 2.3.1.41) FabV like OR 3-oxoacyl-[ACP] synthase OR 3-oxoacyl-[ACP] synthase III in alkane synthesis cluster
4-hydroxy-2,3-pentanedione-5-phosphate => 3-hydroxy-2,4-pentadione-5-phosphate (rxn48389; conditional)
  requires: (4S)-4-hydroxy-5-phosphonooxypentane-2,3-dione isomerase (EC 5.3.1.32)
ATP + H+ + 2-methylamine-furan phosphate <=> ADP + 5-(aminomethyl)-3-furanmethanol diphosphate (rxn48557; conditional)
  requires: 5-(aminomethyl)-3-furanmethanol phosphate kinase
6 H+ + Sulfite + 3 Cytochrome c2+ <=> 3 H2O + H2S + 3 Cytochrome c3+ (rxn48579; conditional)
  requires: Dissimilatory sulfite reductase, alpha subunit (EC 1.8.99.5) AND Sulfur redox associated protein DsrC AND Dissimilatory sulfite reductase, beta subunit (EC 1.8.99.3) AND Dissimilatory sulfite reductase, gamma subunit (EC 1.8.99.3) AND Dissimilatory sulfite reductase, alpha subunit (EC 1.8.99.3) AND Dissimilatory sulfite reductase, beta subunit (EC 1.8.99.5)
16 H2O + 16 ATP + N2 + 4 FMNH2 <=> 16 ADP + 16 Phosphate + 2 NH3 + 4 FMN + 18 H+ + H2 (rxn48581; conditional)
  requires: nitrogenase (flavodoxin) (EC 1.19.6.1)
Reduced-Rusticyanins + Cytochrome c3+ <=> Oxidized-Rusticyanins + Cytochrome c2+ (rxn48582; conditional)
  requires: Rusticyanin AND iron:rusticyanin reductase (EC 1.16.98.1)
2 H2S2O3 + Cytochrome c3+ <=> 2 H+ + Tetrathionate + Cytochrome c2+ (rxn48585; conditional)
  requires: thiosulfate dehydrogenase (EC 1.8.2.2)
O2 + NH3 + Ubiquinol-8 <=> H2O + H+ + Hydroxylamine + Ubiquinone-8 (rxn48588; conditional)
  requires: Ammonia monooxygenase 3 subunit C
H2O + Hydroxylamine + Ubiquinone-8 + Cytochrome-aa-ox <=> 3 H+ + Nitrite + Ubiquinol-8 + Cytochrome-aa-red (rxn48589; conditional)
  requires: Hydroxylamine oxidoreductase (Fragment)
Fe+2 [extracellular] + OMP Cytochrome C (Ox) [cytosol] => Fe+3 [extracellular] + OMP Cytochrome C (Red) [cytosol] (rxn60857; conditional)
  requires: periplasmic decaheme cytochrome c, MtrA AND outer membrane protein, MtrB
OMP Cytochrome C (Red) + Cytochrome c3+ => OMP Cytochrome C (Ox) + Cytochrome c2+ (rxn60858; conditional)
  requires: Cytochrome c, class I
Cytochrome-cbb-ox + 2 Cytochrome c2+ => Cytochrome-cbb-red + 2 Cytochrome c3+ (rxn60859; conditional)
  requires: Type cbb3 cytochrome oxidase biogenesis protein CcoH AND Cytochrome c oxidase (cbb3-type) subunit CcoN (EC 1.9.3.1) AND Type cbb3 cytochrome oxidase biogenesis protein CcoG, involved in Cu oxidation AND Cytochrome c oxidase (cbb3-type) subunit CcoQ (EC 1.9.3.1) AND Type cbb3 cytochrome oxidase biogenesis protein CcoI AND Cytochrome c oxidase (cbb3-type) subunit CcoO (EC 1.9.3.1) AND Type cbb3 cytochrome oxidase biogenesis protein CcoS, involved in heme b insertion AND Cytochrome c oxidase (cbb3-type) subunit CcoP (EC 1.9.3.1)
2 Sulfite [cytosol] + Oxidizedferredoxin [cytosol] + 2 H+ [extracellular] + 2 AMP [cytosol] + 2 Cytochrome c3+ [cytosol] => 6 H+ [cytosol] + Reducedferredoxin [cytosol] + 2 APS [cytosol] + 2 Cytochrome c2+ [cytosol] (sul00002; conditional)
  requires: (Adenylylsulfate reductase alpha-subunit (EC 1.8.99.2) AND Adenylylsulfate reductase beta-subunit (EC 1.8.99.2)) OR (Anaerobic respiratory complex protein QmoA AND Anaerobic respiratory complex protein QmoB AND Anaerobic respiratory complex protein QmoC)
Sulfite + 3 DsrC-L-Cysteine => H2S + 3 DsrC-disulfide-form + 3 H2O (sul00003; conditional)
  requires: Dissimilatory sulfite reductase, alpha subunit (EC 1.8.99.5) AND Sulfur redox associated protein DsrC AND Dissimilatory sulfite reductase, beta subunit (EC 1.8.99.3) AND Dissimilatory sulfite reductase, gamma subunit (EC 1.8.99.3) AND Dissimilatory sulfite reductase, alpha subunit (EC 1.8.99.3) AND Dissimilatory sulfite reductase, beta subunit (EC 1.8.99.5)
DsrC-disulfide-form + 2 Cytochrome c2+ + 2 H+ <=> DsrC-L-Cysteine + 2 Cytochrome c3+ (sul00004; conditional)
  requires: Sulfite reduction-associated complex DsrMKJOP protein DsrK (=HmeD) AND Sulfite reduction-associated complex DsrMKJOP iron-sulfur protein DsrO (=HmeA) AND Sulfite reduction-associated complex DsrMKJOP protein DsrP (= HmeB) AND Sulfite reduction-associated complex DsrMKJOP multiheme protein DsrJ (=HmeF) AND Sulfite reduction-associated complex DsrMKJOP protein DsrM (= HmeC)
L-Lactate + DsrC-disulfide-form => DsrC-L-Cysteine + Pyruvate (sul00008; conditional)
  requires: Predicted L-lactate dehydrogenase, Fe-S oxidoreductase subunit YkgE AND Predicted L-lactate dehydrogenase, Iron-sulfur cluster-binding subunit YkgF AND Predicted L-lactate dehydrogenase, hypothetical protein subunit SO1518 AND Predicted L-lactate dehydrogenase, hypothetical protein subunit YkgG
Formate [cytosol] + 2 Cytochrome c3+ [cytosol] => CO2 [cytosol] + H+ [extracellular] + 2 Cytochrome c2+ [cytosol] (sul00010; conditional)
  requires: Formate dehydrogenase H (EC 1.2.1.2) AND Formate dehydrogenase O alpha subunit (EC 1.2.1.2) AND Formate dehydrogenase O beta subunit (EC 1.2.1.2) AND Formate dehydrogenase alpha subunit (EC 1.2.1.2) AND Formate dehydrogenase O alpha subunit (EC 1.2.1.2) @ selenocysteine-containing AND formate dehydrogenase formation protein FdhE AND Formate dehydrogenase N beta subunit (EC 1.2.1.2)